Organisms with evidence: Penicillium aethiopicum
Source: MetaCyc
The source copy stores no step order; order and directions below are inferred from shared metabolites.

Reactions in order:
1. griseophenone C + a reduced [NADPH-hemoprotein reductase] + oxygen => desmethyl-dehydro-dechlorogriseofulvin + an oxidized [NADPH-hemoprotein reductase] + 2 H2O (EC 1.14.19.-)
   enzyme: desmethyl-dehydro-dechlorogriseofulvin synthase [Penicillium aethiopicum], encoded by GsfF (D7PI20)
2. S-adenosyl-L-methionine + desmethyl-dehydro-dechlorogriseofulvin => dechloro-dehydrogriseofulvin + S-adenosyl-L-homocysteine + H+ (EC 2.1.1.-)
   enzyme: desmethyl-dehydro-dechlorogriseofulvin 5-O-methyltransferase [Penicillium aethiopicum], encoded by GsfD (D7PI18)
3. dechloro-dehydrogriseofulvin + NADPH + H+ => dechlorogriseofulvin + NADP+ (EC 1.3.1.-)
   enzyme: dechloro-dehydrogriseofulvin reductase [Penicillium aethiopicum], encoded by GsfE (D7PI19); cofactors: NADPH

Genes (3): GsfF, GsfD, GsfE

This is the pathway dechlorogriseofulvin biosynthesis

Identifier: PWY-7655
Pathway class: Antibiotic Biosynthesis; Polyketide Biosynthesis
Expected taxonomic range: Fungi
